Pathway figure: The proposed mechanism of apoptosis activation in A549 cells by 6S and its cysteine-conjugated metabolite M2
Paper: Induction of Lung Cancer Cell Apoptosis through a p53 Pathway by [6]-Shogaol and Its Cysteine-Conjugated Metabolite M2. Renaud F. Warin, et al. J Agric Food Chem. 2014 Feb 12;62(6):1352-1362. PMC3983336, Figure 7
Automatic matches of the figure's words to Homo sapiens gene names (unchecked): BBC3, TP53, CASP2, CASP10, CASP1, CASP8, CASP6, CASP12, CASP9, BCL2, CASP5, CASP3, CASP7, CASP4, CASP14

Caption: Schematic representation of the proposed mechanism of apoptosis activation in A549 cells by 6S and its cysteine-conjugated metabolite M2. Dotted arrows: possible interactions. Plain arrows: proposed interactions.
